THNSL1 (Homo sapiens): relations recorded in Recon X
These relations were computed from reaction records, so a cited paper may support only one of the underlying steps.

THNSL1 catalyses a step that precedes the step catalysed by ABCA1 [PMID 14770309, 14770310]; SDS [PMID 12361482]; SLC1A4 [PMID 14530974]; SLC1A5 [PMID 14530974]; SLC3A2 [PMID 10734121, 10863037, 14770310]; SLC7A10 [PMID 10734121, 10863037, 14770310]; SLC7A5 [PMID 14770309, 14770310]; SLC7A6 [PMID 14770309, 14770310].
THNSL1 controls consumption of O-phosphonato-L-homoserine(2-).
THNSL1 controls production of L-threonine.